Pathway figure: Alpha-Synuclein Targeting Therapeutics for Parkinson's Disease and Related Synucleinopathies
Paper: Alpha-Synuclein Targeting Therapeutics for Parkinson's Disease and Related Synucleinopathies. Sindhu Menon, et al. Front Neurol. 2022;13:852003. PMC9124903, F1

Caption: Schematic representation of cell-to-cell transmission, internalization, and trafficking of α-synuclein and therapeutic targets along the pathways. Molecular mechanisms summarized in the context of neuron-neuron and neuron-glial transmission. (A) Secretion and exosome-mediated release of asyn from neurons and (B) activated microglia contributes to the spread of asyn. (C) Inhibitors of microgliosis and toll-like receptors reduce pathological transmission of asyn. Transmission of asyn is also mediated through direct cell-to-cell contact through (D) gap junctions and (E) tunneling nanotubes. Internalization of asyn occurs through (F) endocytosis, (G) macropinocytosis, and receptor-mediated endocytosis which can be targeted to attenuate the transmission of asyn. (H) Once internalized, asyn localizes to the endosomal compartments where it is degraded by the autophagosome-lysosome pathway. Drugs that upregulate autophagy or restore lysosome function can promote the clearance of asyn and prevent its accumulation. (I) Internalized asyn fibrils can rupture endocytic vesicles, enter the cytosolic compartment, and induce templated misfolding of native asyn. (J) Antibodies can bind and sequester extracellular asyn. (K) Antibody fragments can be expressed inside the cell and bind to and enhance turnover of intracellular asyn. (L,M) Compounds can inhibit asyn from misfolding and aggregating as well as (N) inhibit lipid-induced asyn aggregation by displacing it from the membrane. The therapeutic targets and drugs are listed in .
